Possible Homo sapiens genes, matched automatically to the figure's text: ANXA1, FPR2, GPR32, GPR18, RHO, STAT3, IL1B

Caption: Schematic representation of mechanisms promoting macrophage phagocytosis of AC by lipid mediators. In addition to a role in recognition of N-formylated peptides that are generated during bacterial and mitochondrial protein synthesis, the formyl peptide receptor 2 (ALX/FPR2) also binds to Lipoxin A4, Annexin A1, and Ac2-26 (N-terminal part of Annexin A1) to increase macrophage phagocytosis of AC (; ; ; ). Signaling following ALX/FPR2 binding by these ligands was shown to induce rearrangements in the actin cytoskeleton in a Rho, Rac, and cdc42-dependent manner. GPR32 is thought to be the main receptor for the resolvin D family members 1, 3, and 5 (RvD1,3,5) that acts to promote phagocytosis of AC and reduce NF-κB activity. RvD1 and RvD3 were also found to bind ALX/FPR2 with high affinity and induce macrophage phagocytosis (; , ; ). The resolving E family member 1 (RvE1) increased macrophage phagocytosis of AC via binding to ERV-1/ChemR23. Phosphorylation of Akt and S6 proteins induced cytoskeletal rearrangements as well as promotion of transcription of the anti-inflammatory cytokine IL-10 (). RvE1 can also competitively bind to the leukotriene B4 receptor BLT4, acting to reduce pro-inflammatory signaling (; ; ). Resolvin D2 (RvD2) mediated activation of GPR18 induced an M2-like macrophage phenotype exhibiting increased phagocytosis via a mechanism involving phosphorylation of the ERK, PKA, and STAT3 (; ). Although resolving E2 (RvE2) was also reported to induce macrophage phagocytosis, the pathway that controls this effect has not been clearly identified ().
Paper: Regulation of Apoptotic Cell Clearance During Resolution of Inflammation. Simone Arienti, et al. Front Pharmacol. 2019;10:891. PMC6701246, F1
Pathway figure: Mechanisms promoting macrophage phagocytosis of AC by lipid mediators
